One subsystem of Ankrah2021 - Genome scale metabolic model of Drosophila gut microbe Lactobacillus brevis (BioModels MODEL2002040005), a genome-scale metabolic model of Levilactobacillus brevis: 19 reactions and 22 genes.

- D-Glucose 6-phosphate + NADP+ ⇌ 6-phospho-D-glucono-1,5-lactone + H+ + NADPH in the cytoplasm. Glucose 6-phosphate dehydrogenase (EC 1.1.1.49), encoded by LbDm2_2066.
- 6-phospho-D-glucono-1,5-lactone + H2O → 6-Phospho-D-gluconate + H+ in the cytoplasm. 6-phosphogluconolactonase (EC 3.1.1.31), encoded by LbDm2_1431.
- 6-Phospho-D-gluconate + NADP+ → CO2 + NADPH + D-Ribulose 5-phosphate in the cytoplasm. Phosphogluconate dehydrogenase (EC 1.1.1.44), encoded by LbDm2_2062 or LbDm2_2123.
- D-Ribulose 5-phosphate ⇌ D-Xylulose 5-phosphate in the cytoplasm. Ribulose 5-phosphate 3-epimerase (EC 5.1.3.1), encoded by LbDm2_0325.
- Glyceraldehyde 3-phosphate + Sedoheptulose 7-phosphate ⇌ alpha-D-Ribose 5-phosphate + D-Xylulose 5-phosphate in the cytoplasm. Transketolase (EC 2.2.1.1), encoded by LbDm2_2563 or LbDm2_2563.
- alpha-D-Ribose 5-phosphate ⇌ D-Ribulose 5-phosphate in the cytoplasm. Ribose-5-phosphate isomerase (EC 5.3.1.6), encoded by LbDm2_0470 or LbDm2_0470.
- alpha-D-Ribose 1-phosphate ⇌ alpha-D-Ribose 5-phosphate in the cytoplasm. Phosphopentomutase (EC 5.4.2.2), encoded by LbDm2_0849 or LbDm2_1625 or LbDm2_1480 or LbDm2_1271.
- D-Fructose 6-phosphate + Glyceraldehyde 3-phosphate ⇌ D-Erythrose 4-phosphate + D-Xylulose 5-phosphate in the cytoplasm. Transketolase (EC 2.2.1.1), encoded by LbDm2_2563 or LbDm2_2563.
- Glyceraldehyde 3-phosphate + Sedoheptulose 7-phosphate ⇌ D-Erythrose 4-phosphate + D-Fructose 6-phosphate in the cytoplasm. Transaldolase (EC 2.2.1.2), encoded by LbDm2_0104.
- Phosphate + D-Xylulose 5-phosphate ⇌ Acetyl phosphate + Glyceraldehyde 3-phosphate + H2O in the cytoplasm. PKL (EC 4.1.2.9), encoded by LbDm2_2332 or LbDm2_2332.
- ATP + D-Gluconate → 6-Phospho-D-gluconate + ADP + H+ in the cytoplasm. Gluconokinase (EC 2.7.1.12), encoded by LbDm2_0858.
- ATP + D-Ribose → ADP + H+ + alpha-D-Ribose 5-phosphate in the cytoplasm. Ribokinase (EC 2.7.1.15), encoded by LbDm2_2564 or LbDm2_2564.
- 2-Dehydro-3-deoxy-D-gluconate + ATP → 2-Dehydro-3-deoxy-D-gluconate 6-phosphate + ADP + H+ in the cytoplasm. 2-dehydro-3-deoxygluconokinase (EC 2.7.1.178, 2.7.1.45), encoded by LbDm2_2107 or LbDm2_2290 or LbDm2_1001.
- 2-Dehydro-3-deoxy-D-gluconate 6-phosphate → Glyceraldehyde 3-phosphate + Pyruvate in the cytoplasm. 2-dehydro-3-deoxy-phosphogluconate aldolase (EC 4.1.2.14, 4.1.2.55), encoded by LbDm2_1000.
- ATP + Thyminose → 2-Deoxy-D-ribose 5-phosphate + ADP + H+ in the cytoplasm. Deoxyribokinase (EC 2.7.1.15), encoded by LbDm2_2564 or LbDm2_2564.
- 2-Deoxy-D-ribose 5-phosphate → Acetaldehyde + Glyceraldehyde 3-phosphate in the cytoplasm. Deoxyribose-phosphate aldolase (EC 4.1.2.4), encoded by LbDm2_0848.
- 2-Deoxy-D-ribose 1-phosphate ⇌ 2-Deoxy-D-ribose 5-phosphate in the cytoplasm. Phosphopentomutase 2 (deoxyribose) (EC 5.4.2.7), encoded by LbDm2_1625 or LbDm2_0849.
- ATP + L-Ribulose → ADP + H+ + L-Ribulose 5-phosphate in the cytoplasm. RBLK1 (EC 2.7.1.16), encoded by LbDm2_2764 or LbDm2_1650.
- ATP + Ribitol → ADP + H+ + D-Ribitol 5-phosphate in the cytoplasm. RBLK2 (EC 2.7.1.16), encoded by LbDm2_2764.

Genes: LbDm2_2066, LbDm2_1431, LbDm2_0858, LbDm2_2062, LbDm2_2123, LbDm2_0325, LbDm2_0470, LbDm2_2563, LbDm2_0104, LbDm2_0849, LbDm2_1625, LbDm2_1480, LbDm2_1271, LbDm2_2564, LbDm2_2107, LbDm2_2290, LbDm2_1001, LbDm2_0848, LbDm2_1000, LbDm2_2332, LbDm2_2764, LbDm2_1650

Subsystem: Pentose phosphate pathway